EC 3.1.3.5: 5'-nucleotidase (BRENDA) (part 7 of 8)
Reaction: A 5'-ribonucleotide + H2O = a ribonucleoside + phosphate

Srinivasan, B.; Forouhar, F.; Shukla, A.; Sampangi, C.; Kulkarni, S.; Abashidze, M.; Seetharaman, J.; Lew, S.; Mao, L.; Acton, T.B.; Xiao, R.; Everett, J.K.; Montelione, G.T.; Tong, L.; Balaram, H. Allosteric regulation and substrate activation in cytosolic nucleotidase II from Legionella pneumophila (2014), FEBS J., 281, 1613-1628.
Organisms: Legionella pneumophila, Legionella pneumophila DSM 7513
Protein: lpg0095 (Q5ZZB6) [Legionella pneumophila, Legionella pneumophila DSM 7513]
Substrates and products: 5'-dGMP + H2O -> deoxyguanosine + phosphate [Legionella pneumophila, Legionella pneumophila DSM 7513]; 5'-dIMP + H2O -> deoxyinosine + phosphate [Legionella pneumophila, Legionella pneumophila DSM 7513]; 5'-GMP + H2O -> guanosine + phosphate (preferred substrate. Substrate GMP acting as an activator, partitioning between the allosteric and active site, is the basis for the sigmoidicity of the initial velocity versus GMP concentration plot) [Legionella pneumophila, Legionella pneumophila DSM 7513]; 5'-IMP + H2O -> inosine + phosphate [Legionella pneumophila, Legionella pneumophila DSM 7513]; activity on AMP, XMP, CMP, UMP and -nitrophenyl phosphate is poor [Legionella pneumophila, Legionella pneumophila DSM 7513]
Activators (+): dGTP (heterotrophic allosteric activator) [Legionella pneumophila]; GDP (heterotrophic allosteric activator) [Legionella pneumophila]; GMP (substrate GMP acting as an activator, partitioning between the allosteric and active site, is the basis for the sigmoidicity of the initial velocity versus GMP concentration plot) [Legionella pneumophila]; GTP (heterotrophic allosteric activator) [Legionella pneumophila]; Mg2+ (preferred divalent cation) [Legionella pneumophila]; Mn2+ (may substitute for Mg2+ as divalent cation) [Legionella pneumophila]
KM: 7.2 mM for 5'-GMP (sigmoidal kinetic profile, pH 8.0, temperature not specified in the publication) [Legionella pneumophila]; 18 mM for 5'-IMP (biphasic kinetic profile, pH 8.0, temperature not specified in the publication) [Legionella pneumophila]; 142 mM for 5'-dGMP (sigmoidal kinetic profile, pH 8.0, temperature not specified in the publication) [Legionella pneumophila]
kcat: 0.3 s-1 for 5'-IMP (pH 8.0, temperature not specified in the publication) [Legionella pneumophila]; 12.4 s-1 for 5'-GMP (pH 8.0, temperature not specified in the publication) [Legionella pneumophila]; 20.7 s-1 for 5'-dGMP (pH 8.0, temperature not specified in the publication) [Legionella pneumophila]
kcat/KM: 0.02 mM-1 s-1 for 5'-IMP (biphasic kinetic profile, pH 8.0, temperature not specified in the publication) [Legionella pneumophila]; 0.15 mM-1 s-1 for 5'-dGMP (sigmoidal kinetic profile, pH 8.0, temperature not specified in the publication) [Legionella pneumophila]; 1.7 mM-1 s-1 for 5'-GMP (sigmoidal kinetic profile, pH 8.0, temperature not specified in the publication) [Legionella pneumophila]
Variants: R86A (same level of basal activity as the wild-type for the substrate 4-nitrophenyl phosphate, but activation of 4-nitrophenyl phosphate hydrolysis by GTP is compromised) [Legionella pneumophila]; Y421S (same level of basal activity as the wild-type for the substrate 4-nitrophenyl phosphate, but activation of 4-nitrophenyl phosphate hydrolysis by GTP is compromised) [Legionella pneumophila]; Y421S/R86A (same level of basal activity as the wild-type for the substrate 4-nitrophenyl phosphate, but activation of 4-nitrophenyl phosphate hydrolysis by GTP is abolished) [Legionella pneumophila]
Crystal structure: in complex with phosphate and GMP, to 2.7 A nd 2.5 A resolution, respectively. Structures reveal an activator-binding site at the dimer interface [Legionella pneumophila]
Names used: cN-II [Legionella pneumophila]

Krug, U.; Patzschke, R.; Zebisch, M.; Balbach, J.; Straeter, N. Contribution of the two domains of E. coli 5'-nucleotidase to substrate specificity and catalysis (2013), FEBS Lett., 587, 460-466.
Organisms: Escherichia coli
Substrates and products: 4-nitrophenyl phosphate + H2O -> 4-nitrophenol + phosphate; 5'-AMP + H2O -> adenosine + phosphate; ADP + 2 H2O -> adenosine + 2 phosphate; ATP + 3 H2O -> adenosine + 3 phosphate
KM: 0.0129 mM for 5'-AMP (wild-type, pH 7.0, 22°C); 0.0209 mM for ATP (wild-type, pH 7.0, 22°C); 0.0547 mM for ADP (wild-type, pH 7.0, 22°C); 5.713 mM for 4-nitrophenyl phosphate (wild-type, pH 7.0, 22°C); 6.807 mM for ATP (N-terminal protein domain, pH 7.0, 22°C); 10.15 mM for ADP (N-terminal protein domain, pH 7.0, 22°C); 21.78 mM for 4-nitrophenyl phosphate (N-terminal protein domain, pH 7.0, 22°C)
kcat: 36.5 s-1 for ATP (N-terminal protein domain, pH 7.0, 22°C); 40.8 s-1 for 4-nitrophenyl phosphate (wild-type, pH 7.0, 22°C); 45.6 s-1 for ADP (N-terminal protein domain, pH 7.0, 22°C); 129 s-1 for 4-nitrophenyl phosphate (N-terminal protein domain, pH 7.0, 22°C); 459.1 s-1 for 5'-AMP (wild-type, pH 7.0, 22°C); 613.2 s-1 for ADP (wild-type, pH 7.0, 22°C); 757 s-1 for ATP (wild-type, pH 7.0, 22°C)
kcat/KM: 4.5 mM-1 s-1 for ADP (N-terminal protein domain, pH 7.0, 22°C); 5.4 mM-1 s-1 for ATP (N-terminal protein domain, pH 7.0, 22°C); 6.1 mM-1 s-1 for 4-nitrophenyl phosphate (N-terminal protein domain, pH 7.0, 22°C); 7.1 mM-1 s-1 for 4-nitrophenyl phosphate (wild-type, pH 7.0, 22°C); 11220 mM-1 s-1 for ADP (wild-type, pH 7.0, 22°C); 35600 mM-1 s-1 for 5'-AMP (wild-type, pH 7.0, 22°C); 36200 mM-1 s-1 for ATP (wild-type, pH 7.0, 22°C)
Function: physiological function (the two domains can be expressed individually in Escherichia coli and fold independently. The C-terminal domain, which contains the substrate-binding pocket, is completely inactive while the N-terminal domain with the two-metal-ion-centers and the core catalytic residues exhibits significant activity, especially towards substrates with activated phosphate bonds such as ATP, ADP, 4-nitrophenyl phosphate. The two domains do not reconstitute the full-length protein from the two folded individual domains)
Localisation: extracellular
Variants: individual expression of the N-terminal domain, amino acid residues Y26-V362, and the C-terminal domain, amino acid residues K363-Q550. The domains fold independently and properly. The C-terminal domain, which contains the substrate-binding pocket, is completely inactive while the N-terminal domain with the two-metal-ion-centers and the core catalytic residues exhibits significant activity, especially towards substrates with activated phosphate bonds such as ATP, ADP, 4-nitrophenyl phosphate

Cali, T.; Fedrizzi, L.; Ottolini, D.; Gomez-Villafuertes, R.; Mellstroem, B.; Naranjo, J.R.; Carafoli, E.; Brini, M. Ca2+-activated nucleotidase 1, a novel target gene for the transcriptional repressor DREAM (downstream regulatory element antagonist modulator), is involved in protein folding and degradation (2012), J. Biol. Chem., 287, 18478-18491.
Organisms: Mus musculus
Protein: Cant1 (Q8VCF1)
Function: physiological function (transgenic mice expressing a dominant active mutant of downstream regulatory element antagonist modulator, daDREAM, show a drastic reduction of the amount of transcript of Ca2+-activated nucleotidase. Ca2+-activated nucleotidase down-regulation is also found in neuroblastoma SH-SY5Y cells stably overexpressing wild type DREAM or daDREAM, thus providing a simple cell model to investigate the protein maturation pathway. The down-regulation of CANT1 is associated with reduced protein secretion and increased degradation rates)
Expression: down-regulated (transgenic mice expressing a dominant active mutant of downstream regulatory element antagonist modulator, daDREAM, show a drastic reduction of the amount of transcript of Ca2+-activated nucleotidase. Ca2+-activated nucleotidase down-regulation is also found in neuroblastoma SH-SY5Y cells stably overexpressing wild type DREAM or daDREAM, thus providing a simple cell model to investigate the protein maturation pathway. The down-regulation of CANT1 is associated with reduced protein secretion and increased degradation rates)
Application: medicine (transgenic mice expressing a dominant active mutant of downstream regulatory element antagonist modulator, daDREAM, show a drastic reduction of the amount of transcript of Ca2+-activated nucleotidase. Ca2+-activated nucleotidase down-regulation is also found in neuroblastoma SH-SY5Y cells stably overexpressing wild type DREAM or daDREAM, thus providing a simple cell model to investigate the protein maturation pathway. The down-regulation of CANT1 is associated with reduced protein secretion and increased degradation rates)
Names used: Cant1; soluble calcium-activated nucleotidase 1

Pettengill, M.; Robson, S.; Tresenriter, M.; Millan, J.L.; Usheva, A.; Bingham, T.; Belderbos, M.; Bergelson, I.; Burl, S.; Kampmann, B.; Gelinas, L.; Kollmann, T.; Bont, L.; Levy, O. Soluble ecto-5-nucleotidase (5-NT), alkaline phosphatase, and adenosine deaminase (ADA1) activities in neonatal blood favor elevated extracellular adenosine (2013), J. Biol. Chem., 288, 27315-27326.
Organisms: Homo sapiens
Function: physiological function (in neonatal blood plasma, soluble 5'-nucleotidase and alkaline phosphatase mediate conversion of AMP to adenosine, whereas soluble adenosine deaminase catabolizes adenosine to inosine. Newborn blood plasma demonstrates substantially higher adenosine-generating 5'-nucleotidase and alkaline phosphatase activity and lower metabolizing adenosine deaminase activity than adult plasma. Supplementation with AMP inhibits whereas selective pharmacologic inhibition of 5'-nucleotidase enhances Toll-like receptor-mediated tumor necrosis factor TNF-alpha production in neonatal whole blood)
Application: medicine (in neonatal blood plasma, soluble 5'-nucleotidase and alkaline phosphatase mediate conversion of AMP to adenosine, whereas soluble adenosine deaminase catabolizes adenosine to inosine. Newborn blood plasma demonstrates substantially higher adenosine-generating 5'-nucleotidase and alkaline phosphatase activity and lower metabolizing adenosine deaminase activity than adult plasma. Supplementation with AMP inhibits whereas selective pharmacologic inhibition of 5'-nucleotidase enhances Toll-like receptor-mediated tumor necrosis factor TNF-alpha production in neonatal whole blood)

Grobosky, C.L.; Lopez, J.B.; Rennie, S.; Skopelitis, D.J.; Wiest, A.T.; Bingman, C.A.; Bitto, E. Structural basis of substrate specificity and selectivity of murine cytosolic 5-nucleotidase III (2012), J. Mol. Biol., 423, 540-554.
Organisms: Mus musculus
Protein: Nt5c3a (Q9D020)
Substrates and products: 5'-UMP + H2O -> uridine + phosphate
KM: 1.1 mM for 5'-UMP (wild-type, pH 7.5, 37°C); 1.1 mM for 5'-UMP (mutant S117G, pH 7.5, 37°C); 1.1 mM for 5'-UMP (mutant T66G, pH 7.5, 37°C); 2.1 mM for 5'-UMP (mutant N69G, pH 7.5, 37°C); 2.3 mM for 5'-UMP (mutant Y114A, pH 7.5, 37°C); 3.2 mM for 5'-UMP (mutant H68A, pH 7.5, 37°C); 4.8 mM for 5'-UMP (mutant E96S, pH 7.5, 37°C); 29 mM for 5'-UMP (mutant W11A, pH 7.5, 37°C)
kcat: 0.12 s-1 for 5'-UMP (mutant H68A, pH 7.5, 37°C); 0.14 s-1 for 5'-UMP (mutant Y114A, pH 7.5, 37°C); 0.29 s-1 for 5'-UMP (mutant W11A, pH 7.5, 37°C); 0.38 s-1 for 5'-UMP (mutant E96S, pH 7.5, 37°C); 1.1 s-1 for 5'-UMP (mutant N69G, pH 7.5, 37°C); 1.2 s-1 for 5'-UMP (wild-type, pH 7.5, 37°C); 1.7 s-1 for 5'-UMP (mutant S117G, pH 7.5, 37°C); 1.9 s-1 for 5'-UMP (mutant T66G, pH 7.5, 37°C)
kcat/KM: 0.01 mM-1 s-1 for 5'-UMP (mutant W11A, pH 7.5, 37°C); 0.037 mM-1 s-1 for 5'-UMP (mutant H68A, pH 7.5, 37°C); 0.06 mM-1 s-1 for 5'-UMP (mutant Y114A, pH 7.5, 37°C); 0.08 mM-1 s-1 for 5'-UMP (mutant E96S, pH 7.5, 37°C); 0.55 mM-1 s-1 for 5'-UMP (mutant N69G, pH 7.5, 37°C); 1.1 mM-1 s-1 for 5'-UMP (wild-type, pH 7.5, 37°C); 1.5 mM-1 s-1 for 5'-UMP (mutant S117G, pH 7.5, 37°C); 1.7 mM-1 s-1 for 5'-UMP (mutant T66G, pH 7.5, 37°C)
Localisation: cytosol
Variants: D51N (complete loss of activity); E96S (significant decrease in catalytic ability); H68A (significant decrease in catalytic ability); N69G (slightly higher Km compared to the wild?type); S117G (no significant changes compared to wild-type); T66G (no significant changes compared to wild-type); W113A (significant decrease in catalytic ability); Y114A (significant decrease in catalytic ability)
Crystal structure: X-ray structure of catalytically inactivate variant D51N of murine cN-III with substrate uridine 5'-monophosphate at 1.74 A resolution. The aromatic ring of a nitrogenous base of the substrate nucleotide is stabilized by parallel pi-stacking interactions with conserved aromatic rings of Trp113 and His68. The nitrogenous base is further stabilized by T-shaped stacking with the conserved aromatic ring of Tyr114, as well as by polar contacts with side chains of Thr66 and Ser117. Two water molecules help to stabilize the nucleotide binding by bridging it to protein residues Asp72 and His68 via hydrogen bonds. Glu96 is responsible for recognition of ribose ring via two hydrogen bonds
Names used: cN-III; NT5C3A

Santos, C.A.; Saraiva, A.M.; Toledo, M.A.; Beloti, L.L.; Crucello, A.; Favaro, M.T.; Horta, M.A.; Santiago, A.S.; Mendes, J.S.; Souza, A.A.; Souza, A.P. Initial biochemical and functional characterization of a 5-nucleotidase from Xylella fastidiosa related to the human cytosolic 5-nucleotidase I (2013), Microb. Pathog., 59-60, 1-6.
Organisms: Xylella fastidiosa, Xylella fastidiosa 9a5c
Protein: XF_2089 (Q9PBQ1) [Xylella fastidiosa, Xylella fastidiosa 9a5c]
Substrates and products: 4-nitrophenyl phosphate + H2O -> 4-nitrophenol + phosphate [Xylella fastidiosa, Xylella fastidiosa 9a5c]
Metals and ions: Co2+ (0.1 mM, 2fold activation) [Xylella fastidiosa]; Cu2+ (0.1 mM, 1.5fold activation) [Xylella fastidiosa]; Mg2+ (1 mM, 4fold increase in activity) [Xylella fastidiosa]; Mn2+ (0.1 mM, 3.5fold activation) [Xylella fastidiosa]
KM: 0.224 mM for 4-nitrophenyl phosphate (pH 7.0, 22°C) [Xylella fastidiosa]
Expression: up-regulated (enzyme is overexpressed during Xylella fastidiosa biofilm formation, particularly in the early stages of its formation) [Xylella fastidiosa]
Subunits: dimer (2 * 35900, SDS-PAGE) [Xylella fastidiosa]
Molecular weight: 35900 Da (2 * 35900, SDS-PAGE) [Xylella fastidiosa]; 74300 Da (gel filtration) [Xylella fastidiosa]
pH optimum: 7 [Xylella fastidiosa]
Names used: XF_2089 [Xylella fastidiosa]

Knapp, K.; Zebisch, M.; Pippel, J.; El-Tayeb, A.; Mueller, C.E.; Straeter, N. Crystal structure of the human ecto-5-nucleotidase (CD73): insights into the regulation of purinergic signaling (2012), Structure, 20, 2161-2173.
Organisms: Homo sapiens
Protein: NT5E (P21589)
Inhibitors (-): 2,2'-(2-(2-((2S,3S,4R,5R)-5-(2,4-dioxo-3,4-dihydropyrimidin-1(2H)-yl)-3,4-dihydroxytetrahydrofuran-2-carboxamido)ethylamino)-2-oxoethylazanediyl) diacetic acid nucleotide-derived inhibitor
Crystal structure: in complex with adenosine, inhibitors 2,2'-(2-(2-((2S,3S,4R,5R)-5-(2,4-dioxo-3,4-dihydropyrimidin-1(2H)-yl)-3,4-dihydroxytetrahydrofuran-2-carboxamido)ethylamino)-2-oxoethylazanediyl) diacetic acid, baicalin and ADP analog AMPCP. The dimeric enzyme undergoes an extensive 114° conformational switch between the open and closed forms. The dimerization interface is formed by the C-terminal domains and exhibits interchain motions of up to 13°. Structural control of the domain movement determines the selectivity for monophosphate nucleotides
Names used: NT5E

Spychala, J.; Chen, V.; Oka, J.; Mitchell, B.S. ATP and phosphate reciprocally affect subunit association of human recombinant High Km 5'-nucleotidase. Role for the C-terminal polyglutamic acid tract in subunit association and catalytic activity (1999), Eur. J. Biochem., 259, 851-858.
Organisms: Homo sapiens
Natural substrates and products: IMP + H2O -> inosine + phosphate
Activators (+): ATP
Inhibitors (-): phosphate
Source tissue: placenta
Subunits: homotetramer (4 * 57300, calculated from amino acid sequence)
Molecular weight: 57300 Da (4 * 57300, calculated from amino acid sequence); 195000 Da (gel filtration)
Cloning: expressed in Escherichia coli
Names used: IMP-specific, high Km 5'-nucleotidase

Salman, S.; Vollmer, C.; McClelland, G.B.; Nurse, C.A. Characterization of ectonucleotidase expression in the rat carotid body regulation by chronic hypoxia (2017), Am. J. Physiol. Cell Physiol., 313, C274-C284 .
Organisms: Rattus norvegicus
Protein: Nt5e (P21588)
Natural substrates and products: a 5'-ribonucleotide + H2O -> a ribonucleoside + phosphate
Expression: up-regulated (in carotid bodies obtained from rats reared under chronic hypobaric hypoxia there is a significant upregulation of enzyme mRNA relative to normoxic controls)
Localisation: cell surface
Source tissue: carotid body
Names used: CD73; e5'NT; ecto-5'-nucleotidase

Cividini, F.; Filoni, D.N.; Pesi, R.; Allegrini, S.; Camici, M.; Tozzi, M.G. IMP-GMP specific cytosolic 5'-nucleotidase regulates nucleotide pool and prodrug metabolism (2015), Biochim. Biophys. Acta, 1850, 1354-1361 .
Organisms: Homo sapiens
Protein: NT5C2 (P49902)
Natural substrates and products: 5'-GMP + H2O <=> guanosine + phosphate; 5'-IMP + H2O <=> inosine + phosphate (best substrate)
Substrates and products: 5'-IMP + H2O <=> inosine + phosphate; inosine + phosphate <=> 5'-IMP + H2O
Metals and ions: Mg2+ (20 mM used in assay conditions)
Inhibitors (-): beta-gamma-methylene-ATP
Expression: up-regulated (the addition of ponasterone leads to overexpression of the enzyme assayed as phosphotransferase in an exposure time-dependent manner)
Localisation: cytosol
Source tissue: HEK-293 cell; HKiG2 cell
Names used: cN-II; type II cytosolic 5'-nucleotidase

Hassan, S.; Ejaz, S.A.; Saeed, A.; Shehzad, M.; Ullah Khan, S.; Lecka, J.; Sevigny, J.; Shabir, G.; Iqbal, J. 4-Aminopyridine based amide derivatives as dual inhibitors of tissue non-specific alkaline phosphatase and ecto-5'-nucleotidase with potential anticancer activity (2018), Bioorg. Chem., 76, 237-248 .
Organisms: Homo sapiens
Protein: NT5E (P21589)
Natural substrates and products: a 5'-ribonucleotide + H2O -> a ribonucleoside + phosphate
Inhibitors (-): 2-chloro-N-(pyridin-4-yl)benzamide; 2-methyl-N-(pyridin-4-yl)benzamide; 2-nitro-N-(pyridin-4-yl)benzamide; 2-phenyl-N-(pyridin-4-yl)acetamide; 3,4,5-trimethoxy-N-(pyridin-4-yl)benzamide; 3,5-dinitro-N-(pyridine-4-yl)benzamide; 3-chloro-N-(pyridin-4-yl)benzamide; 3-methyl-N-(pyridin-4-yl)benzamide; 3-nitro-N-(pyridin-4-yl)benzamide; 4-chloro-N-(pyridin-4-yl)benzamide; 4-methyl-N-(pyridin-4-yl)benzamide; 4-nitro-N-(pyridin-4-yl)benzamide; N-(pyridin-4-yl)furan-2-carboxamide; Reactive blue; Sulfanilic acid; suramin
IC50: 0.00025 mM for 3-methyl-N-(pyridin-4-yl)benzamide (pH and temperature not specified in the publication); 0.00029 mM for 4-chloro-N-(pyridin-4-yl)benzamide (pH and temperature not specified in the publication); 0.00038 mM for 2-nitro-N-(pyridin-4-yl)benzamide (pH and temperature not specified in the publication); 0.00041 mM for 2-phenyl-N-(pyridin-4-yl)acetamide (pH and temperature not specified in the publication); 0.00042 mM for 4-nitro-N-(pyridin-4-yl)benzamide (pH and temperature not specified in the publication); 0.00077 mM for 2-chloro-N-(pyridin-4-yl)benzamide (pH and temperature not specified in the publication); 0.00109 mM for 3-nitro-N-(pyridin-4-yl)benzamide (pH and temperature not specified in the publication); 0.00171 mM for 4-methyl-N-(pyridin-4-yl)benzamide (pH and temperature not specified in the publication); 0.00307 mM for 3,4,5-trimethoxy-N-(pyridin-4-yl)benzamide (pH and temperature not specified in the publication); 0.00411 mM for 3-chloro-N-(pyridin-4-yl)benzamide (pH and temperature not specified in the publication); 0.00554 mM for 3,5-dinitro-N-(pyridine-4-yl)benzamide (pH and temperature not specified in the publication); 0.00792 mM for N-(pyridin-4-yl)furan-2-carboxamide (pH and temperature not specified in the publication); 0.0112 mM for 2-methyl-N-(pyridin-4-yl)benzamide (pH and temperature not specified in the publication); 0.0421 mM for Sulfanilic acid (pH and temperature not specified in the publication)
Source tissue: HeLa cell; K-562 cell; MCF-7 cell
Names used: e5'NT; ecto-5'-nucleotidase

Kozarski, M.; Kubacka, D.; Wojtczak, B.A.; Kasprzyk, R.; Baranowski, M.R.; Kowalska, J. 7-Methylguanosine monophosphate analogues with 5-(1,2,3-triazoyl) moiety Synthesis and evaluation as the inhibitors of cNIIIB nucleotidase (2018), Bioorg. Med. Chem., 26, 191-199 .
Organisms: Homo sapiens
Substrates and products: 7-methylguanosine diphosphate + H2O -> 7-methylguanosine monophosphate + phosphate (preferred substrate); 7-methylguanosine monophosphate + H2O -> 7-methylguanosine + phosphate (preferred substrate)
Metals and ions: Mg2+ (5 mM used in assay conditions)
Inhibitors (-): 5'-deoxy-7-methyl-5'-(4-phosphono-1H-pyrazol-1-yl)guanosine (moderately potent inhibitor)
IC50: 0.0878 mM for 5'-deoxy-7-methyl-5'-(4-phosphono-1H-pyrazol-1-yl)guanosine (at pH 7.5 and 30°C)
Localisation: cytosol
Cloning: expressed in Escherichia coli BL21(DE3) RIL cells
Purification: HisTrap column chromatography and Superdex 75 gel filtration
Names used: cNIIIB nucleotidase; cytosolic 5'-nucleotidase

Seibt, K.J.; Oliveira, R.d.a. .L.; Bogo, M.R.; Senger, M.R.; Bonan, C.D. Investigation into effects of antipsychotics on ectonucleotidase and adenosine deaminase in zebrafish brain (2015), Fish Physiol. Biochem., 41, 1383-1392 .
Organisms: Danio rerio
Substrates and products: 5'-AMP + H2O -> adenosine + phosphate; ADP + H2O -> AMP + phosphate; ATP + H2O -> ADP + phosphate
Metals and ions: Mg2+ (5 mM used in assay conditions)
Inhibitors (-): not inhibited by haloperidol, sulpiride and olanzapine
Source tissue: brain
Names used: ectonucleotidase

Adzic, M.; Nedeljkovic, N. Unveiling the role of ecto-5'-nucleotidase/CD73 in astrocyte migration by using pharmacological tools (2018), Front. Pharmacol., 9, 153 .
Organisms: Rattus norvegicus
Substrates and products: 5'-AMP + H2O -> adenosine + phosphate (most efficiently hydrolyzed substrate)
Metals and ions: Mg2+ (1.8 mM used in assay conditions); Zn2+ (a Zn2+-binding enzyme)
Inhibitors (-): alpha,beta-methylene ADP; not inhibited by levamisole
Expression: up-regulated (after scratch wounding, the abundance of enzyme mRNA increases more than 2fold)
Localisation: membrane
Source tissue: astrocyte
Post-translational modification: glycoprotein
Names used: CD73 (a bifunctional glycosylphosphatidylinositol-anchored membrane protein which functions as ecto-5'-nucleotidase and a membrane receptor for extracellular matrix protein); ecto-5'-nucleotidase; eNT

Villamonte, M.L.; Torrejon-Escribano, B.; Rodriguez-Martinez, A.; Trapero, C.; Vidal, A.; Gomez de Aranda, I.; Sevigny, J.; Matias-Guiu, X.; Martin-Satue, M. Characterization of ecto-nucleotidases in human oviducts with an improved approach simultaneously identifying protein expression and in situ enzyme activity (2018), Histochem. Cell Biol., 149, 269-276 .
Organisms: Homo sapiens
Protein: NT5E (P21589)
Substrates and products: 5'-AMP + H2O -> adenosine + phosphate
Inhibitors (-): alpha,beta-methylene-ADP (specific inhibitor)
Source tissue: connective tissue; endothelial cell; oviduct; oviduct epithelium; smooth muscle cell
Names used: CD73; ecto-5'-nucleotidase

Kao, D.J.; Saeedi, B.J.; Kitzenberg, D.; Burney, K.M.; Dobrinskikh, E.; Battista, K.D.; Vazquez-Torres, A.; Colgan, S.P.; Kominsky, D.J. Intestinal epithelial ecto-5'-nucleotidase (CD73) regulates intestinal colonization and infection by nontyphoidal Salmonella (2017), Infect. Immun., 85, e01022-16 .
Organisms: Mus musculus
Protein: Nt5e (Q61503)
Natural substrates and products: 5'-AMP + H2O -> adenosine + phosphate
Function: malfunction (the knockdown of enzyme expression in cultured intestinal epithelial cells results in dramatic defects in intraepithelial localization and replication as well as defective transepithelial translocation by Salmonella spp.); physiological function (the enzyme is essential for the production of luminal adenosine in the gut in vivo)
Source tissue: intestinal epithelial cell
Names used: CD73; ecto-5'-nucleotidase

Yu, J.; Wang, X.; Lu, Q.; Wang, J.; Li, L.; Liao, X.; Zhu, W.; Lv, L.; Zhi, X.; Yu, J.; Jin, Y.; Zou, Q.; Ou, Z.; Liu, X.; Zhou, P. Extracellular 5'-nucleotidase (CD73) promotes human breast cancer cells growth through AKT/GSK-3beta/beta-catenin/cyclinD1 signaling pathway (2018), Int. J. Cancer, 142, 959-967 .
Organisms: Homo sapiens
Protein: NT5E (P21589)
Substrates and products: 5'-AMP + H2O -> adenosine + phosphate
Inhibitors (-): alpha,beta-methylene-ADP (specific inhibitor)
Function: physiological function (enzyme overexpression promotes breast cancer cell proliferation by stimulating the AKT/GSK-3beta/beta-catenin signal pathway)
Expression: up-regulated (the expression of the enzyme is high in breast cancer tissues and increases with advanced tumor grades and lympho-node status)
Localisation: extracellular
Source tissue: breast cancer cell; BT-549 cell; MCF-10A cell; MCF-7 cell; MDA-MB-231 cell; T-47D cell
Names used: 5'-nucleotidase; CD73

Zheng, L.; Khemlani, A.; Lorenz, N.; Loh, J.M.; Langley, R.J.; Proft, T. Streptococcal 5'-nucleotidase A (S5nA), a novel Streptococcus pyogenes virulence factor that facilitates immune evasion (2015), J. Biol. Chem., 290, 31126-31137 .
Organisms: Streptococcus pyogenes, Streptococcus pyogenes ATCC 700294
Protein: SPy_0872 (Q9A0A2) (SF370) [Streptococcus pyogenes, Streptococcus pyogenes ATCC 700294]
Substrates and products: 5'-AMP + H2O -> adenosine + phosphate (best substrate) [Streptococcus pyogenes, Streptococcus pyogenes ATCC 700294]; 5'-CMP + H2O -> cytidine + phosphate [Streptococcus pyogenes, Streptococcus pyogenes ATCC 700294]; 5'-dAMP + H2O -> deoxyadenosine + phosphate [Streptococcus pyogenes, Streptococcus pyogenes ATCC 700294]; 5'-GMP + H2O -> guanosine + phosphate [Streptococcus pyogenes, Streptococcus pyogenes ATCC 700294]; 5'-TMP + H2O -> thymidine + phosphate [Streptococcus pyogenes]; ADP + H2O -> 5'-AMP + phosphate [Streptococcus pyogenes]; no activity with ATP [Streptococcus pyogenes, Streptococcus pyogenes ATCC 700294]
Metals and ions: Ca2+ (the enzyme is active in the presence of Ca2+, 2 mM used in assay conditions) [Streptococcus pyogenes]; Mg2+ (the enzyme is active in the presence of Mg2+, 2 mM used in assay conditions) [Streptococcus pyogenes]; Mn2+ (the enzyme is active in the presence of Mn2+) [Streptococcus pyogenes]
Inhibitors (-): Zn2+ (about 30% enzymatic activity is achieved at 0.05 mM, and the activity drops further to about 15% for 0.5 mM or higher concentrations of Zn2+) [Streptococcus pyogenes]
KM: 0.1683 mM for 5'-AMP (wild type enzyme, at pH 7.4 and 37°C) [Streptococcus pyogenes]; 0.275 mM for 5'-AMP (mutant enzyme F414A, at pH 7.4 and 37°C) [Streptococcus pyogenes]; 0.8 mM for 5'-AMP (Km above 0.8 mM, mutant enzyme R392A, at pH 7.4 and 37°C) [Streptococcus pyogenes]
Function: physiological function (the enzyme is a Streptococcus pyogenes virulence factor that facilitates immune evasion from the host) [Streptococcus pyogenes]
Variants: F414A (the enzymatic activity of the mutant is significantly reduced compared to the wild type enzyme) [Streptococcus pyogenes]; H100A (inactive) [Streptococcus pyogenes]; N99A (inactive) [Streptococcus pyogenes]; R392A (the mutant shows very weak activity compared to the wild type enzyme) [Streptococcus pyogenes]
Subunits: x * 70000, recombinant enzyme, SDS-PAGE [Streptococcus pyogenes]; x * 69870, recombinant enzyme, calculated from amino acid sequence [Streptococcus pyogenes]
pH range: 5-6.5 (the optimal enzymatic activity is between pH 5.0 and pH 6.5. The activity decreases at higher pH but is still at about 25% at pH 9.0) [Streptococcus pyogenes]
Temperature range: 37-47 °C [Streptococcus pyogenes]
Cloning: expressed in Escherichia coli BL21 cells [Streptococcus pyogenes]
Purification: Ni2+-iminodiacetic acid Sepharose column chromatography, Mono Q column chromatography, and Superdex 200 gel filtration [Streptococcus pyogenes]
Names used: 5'-nucleotidase A [Streptococcus pyogenes]; 5nA [Streptococcus pyogenes]

Shali, S.; Yu, J.; Zhang, X.; Wang, X.; Jin, Y.; Su, M.; Liao, X.; Yu, J.; Zhi, X.; Zhou, P. Ecto-5'-nucleotidase (CD73) is a potential target of hepatocellular carcinoma (2018), J. Cell. Physiol., 234, 10248-10259 .
Organisms: Homo sapiens
Protein: NT5E (P21589)
Substrates and products: 5'-AMP + H2O -> adenosine + phosphate
Inhibitors (-): alpha,beta-methylene-ADP
Function: physiological function (the enzyme promotes hepatocellular carcinoma growth and metastasis and upregulates the expression of epithelial growth factor receptor in hepatocellular carcinoma)
Source tissue: Hep-G2 cell; hepatocellular carcinoma cell; liver; MHCC97-H cell; SMMC-7721 cell
Subunits: x * 73000, SDS-PAGE
Names used: CD73; ecto-5'-nucleotidase

Eguchi, R.; Yamaguchi, S.; Otsuguro, K.I. Fibroblast growth factor 2 modulates extracellular purine metabolism by upregulating ecto-5'-nucleotidase and adenosine deaminase in cultured rat spinal cord astrocytes (2018), J. Pharmacol. Sci., 139, 98-104 .
Organisms: Rattus norvegicus
Protein: Nt5e (P21588)
Substrates and products: 5'-AMP + H2O -> adenosine + phosphate
Inhibitors (-): alpha,beta-methylene-ADP
Expression: up-regulated (fibroblast growth factor 2 upregulates protein expression of the enzyme in spinal cord astrocytes)
Source tissue: spinal cord (spinal cord astrocyte)
Subunits: x * 70000, SDS-PAGE
Names used: CD73; ecto-5'-nucleotidase

Baqi, Y. Ecto-nucleotidase inhibitors recent developments in drug discovery (2015), Mini Rev. Med. Chem., 15, 21-33 .
Organisms: Homo sapiens
Protein: NT5E (P21589)
Natural substrates and products: AMP + H2O -> adenosine + phosphate
Inhibitors (-): ADP (moderately potent inhibitor); alpha-beta-methylene-ADP; ethyl 4-(3-hydroxyphenyl)-6-methyl-2-sulfanylidene-1,2,3,4-tetrahydropyrimidine-5-carboxylate (monastrol); ethyl 4-[4-(dimethylamino)phenyl]-6-methyl-2-sulfanylidene-1,2,3,4-tetrahydropyrimidine-5-carboxylate (LaSOM 63); myricetin; quercetin; Reactive blue 2; sodium 1-amino-4-(2-carboxy-4-fluoroanilino)-9,10-dioxo-9,10-dihydroanthracene-2-sulfonate (PSB-0952); sodium 1-amino-4-anilino-9,10-dioxo-9,10-dihydroanthracene-2-sulfonate (AB-25); sodium 1-amino-4-[(anthracen-2-yl)amino]-9,10-dioxo-9,10-dihydroanthracene-2-sulfonate (PSB-0963)
Ki: 0.00015 mM for sodium 1-amino-4-[(anthracen-2-yl)amino]-9,10-dioxo-9,10-dihydroanthracene-2-sulfonate (pH and temperature not specified in the publication); 0.00026 mM for sodium 1-amino-4-(2-carboxy-4-fluoroanilino)-9,10-dioxo-9,10-dihydroanthracene-2-sulfonate (pH and temperature not specified in the publication); 0.00091 mM for ADP (pH and temperature not specified in the publication); 0.0011 mM for myricetin (pH and temperature not specified in the publication); 0.0014 mM for quercetin (pH and temperature not specified in the publication)
Names used: CD73; ecto-5'-NT; ecto-nucleotidase

Menezes, C.B.; Durgante, J.; de Oliveira, R.R.; Dos Santos, V.H.; Rodrigues, L.F.; Garcia, S.C.; Dos Santos, O.; Tasca, T. Trichomonas vaginalis NTPDase and ecto-5'-nucleotidase hydrolyze guanine nucleotides and increase extracellular guanosine levels under serum restriction (2016), Mol. Biochem. Parasitol., 207, 10-18 .
Organisms: Trichomonas vaginalis, Trichomonas vaginalis ATCC 30236, Trichomonas vaginalis ATCC30238
Substrates and products: 5'-GMP + H2O -> guanosine + phosphate [Trichomonas vaginalis, Trichomonas vaginalis ATCC30238, Trichomonas vaginalis ATCC 30236]
Metals and ions: Mg2+ (50 mM used in assay conditions) [Trichomonas vaginalis]
Inhibitors (-): Ammonium molybdate [Trichomonas vaginalis]; not inhibited by tetramisole [Trichomonas vaginalis]
KM: 0.006386 mM for 5'-GMP (at pH 7.5 and 37°C) [Trichomonas vaginalis]
Names used: ecto-5'-nucleotidase [Trichomonas vaginalis]

Bertoni, A.P.S.; Bracco, P.A.; de Campos, R.P.; Lutz, B.S.; Assis-Brasil, B.M.; Meyer, E.L.S.; Saffi, J.; Braganhol, E.; Furlanetto, T.W.; Wink, M.R. Activity of ecto-5'-nucleotidase (NT5E/CD73) is increased in papillary thyroid carcinoma and its expression is associated with metastatic lymph nodes (2019), Mol. Cell. Endocrinol., 479, 54-60 .
Organisms: Homo sapiens
Protein: NT5E (P21589)
Substrates and products: 5'-AMP + H2O -> adenosine + phosphate
Metals and ions: Mg2+ (2 mM used in assay conditions)
Expression: up-regulated (enzyme expression is higher in papillary thyroid carcinoma cells than in the adjacent non-malignant thyroid tissue)
Source tissue: papillary thyroid cancer cell; thyroid cell line
Application: medicine (the enzyme is a target for papillary thyroid carcinoma therapy)
Names used: CD73; ecto-5'-nucleotidase; NT5E